Organism: Homo sapiens

Regulation collected from pathway and interaction resources:
- FOSB+JUN complex induces transcription of [this gene product] [ExTRI, GEREDB, TRRUST; PMID 12200429, 12815050, 20184865, 23341029, 9424084]
- FOSB+JUNB complex induces transcription of [this gene product] [ExTRI, GEREDB, TRRUST; PMID 12200429, 12815050, 20184865, 23341029, 9424084]
- FOSB+JUND complex induces transcription of [this gene product] [ExTRI, GEREDB, TRRUST; PMID 12200429, 12815050, 20184865, 23341029, 9424084]
- FOSL1+JUN complex induces transcription of [this gene product] [ExTRI, GEREDB, TRRUST; PMID 12200429, 12815050, 20184865, 23341029, 9424084]
- FOSL1+JUNB complex induces transcription of [this gene product] [ExTRI, GEREDB, TRRUST; PMID 12200429, 12815050, 20184865, 23341029, 9424084]
- FOSL1+JUND complex induces transcription of [this gene product] [ExTRI, GEREDB, TRRUST; PMID 12200429, 12815050, 20184865, 23341029, 9424084]
- FOSL2+JUN complex induces transcription of [this gene product] [ExTRI, GEREDB, TRRUST; PMID 12200429, 12815050, 20184865, 23341029, 9424084]
- FOSL2+JUNB complex induces transcription of [this gene product] [ExTRI, GEREDB, TRRUST; PMID 12200429, 12815050, 20184865, 23341029, 9424084]
- FOSL2+JUND complex induces transcription of [this gene product] [ExTRI, GEREDB, TRRUST; PMID 12200429, 12815050, 20184865, 23341029, 9424084]
- FOS+JUN complex induces transcription of [this gene product] [ExTRI, GEREDB, TRRUST; PMID 12200429, 12815050, 20184865, 23341029, 9424084]
- FOS+JUNB complex induces transcription of [this gene product] [ExTRI, GEREDB, TRRUST; PMID 12200429, 12815050, 20184865, 23341029, 9424084]
- FOS+JUND complex induces transcription of [this gene product] [ExTRI, GEREDB, TRRUST; PMID 12200429, 12815050, 20184865, 23341029, 9424084]
- JUN complex induces transcription of [this gene product] [ExTRI, GEREDB, TRRUST; PMID 12200429, 12815050, 20184865, 23341029, 9424084]
- JUNB complex induces transcription of [this gene product] [ExTRI, GEREDB, TRRUST; PMID 12200429, 12815050, 20184865, 23341029, 9424084]
- JUNB+JUND complex induces transcription of [this gene product] [ExTRI, GEREDB, TRRUST; PMID 12200429, 12815050, 20184865, 23341029, 9424084]
- JUND complex induces transcription of [this gene product] [ExTRI, GEREDB, TRRUST; PMID 12200429, 12815050, 20184865, 23341029, 9424084]
- JUN+JUNB complex induces transcription of [this gene product] [ExTRI, GEREDB, TRRUST; PMID 12200429, 12815050, 20184865, 23341029, 9424084]
- JUN+JUND complex induces transcription of [this gene product] [ExTRI, GEREDB, TRRUST; PMID 12200429, 12815050, 20184865, 23341029, 9424084]
- SP1 (Transcription factor Sp1) induces transcription of [this gene product] [ExTRI, TRRUST, DoRothEA confidence D; PMID 12200429, 23163652, 23341029]
- SP3 (Transcription factor Sp3) represses transcription of [this gene product] [ExTRI, GEREDB, RegNetwork, TRED, TRRUST, DoRothEA confidence A; PMID 12200429, 23341029]
- CREB1 (Cyclic AMP-responsive element-binding protein 1) represses transcription of [this gene product] [ExTRI, GEREDB, NTNU.Curated, RegNetwork, TRED, DoRothEA confidence D; PMID 12200429]
- HOPX (Homeodomain-only protein) induces transcription of [this gene product] [TRRUST; PMID 21256618]
- JUN (Transcription factor Jun) induces transcription of [this gene product] [ExTRI, TRRUST, DoRothEA confidence D; PMID 12200429]
- JUNB (Transcription factor JunB) represses transcription of [this gene product] [ExTRI, GEREDB, TRRUST, DoRothEA confidence D; PMID 12200429]
- MED1 (Mediator of RNA polymerase II transcription subunit 1) induces transcription of [this gene product] [GOA; PMID 17082781]
- NCOA3 (Nuclear receptor coactivator 3) induces transcription of [this gene product] [GOA; PMID 17082781]
- VDR (Vitamin D3 receptor) induces transcription of [this gene product] [GOA; PMID 17082781]
- YY1 (Transcriptional repressor protein YY1) represses transcription of [this gene product] [ExTRI, GEREDB, NTNU.Curated; PMID 15610523]
- Binding partners, no direction known: VIM [HPRD, SPIKE; PMID 16169070]

Intercellular roles and location: intracellular

Target: LORICRIN
Identifier: P23490
Protein name: Loricrin